nicotinate degradation II

Source: MetaCyc pathway diagram

Identifier: PWY-5033

Processes:
1. nicotinate + A + H2O => A(H2) + 6-hydroxynicotinate
   catalysed by: nicotinate dehydrogenase (needs or is activated by Mo2+, FAD) (inhibited by cyanate, atabrine, 2,2'-dipyridyl, o-phenanthroline)
2. H2O + 6-hydroxynicotinate + O2 => 2,6-dihydroxynicotinate + hydrogen peroxide
   catalysed by: 6-hydroxynicotinate dehydrogenase (needs or is activated by Mo2+, FAD) (inhibited by o-phenanthroline, cyanate, atabrine, 2,2'-dipyridyl)
3. 2,6-dihydroxynicotinate + O2 + H2O => H+ + formate + maleamate + CO2
4. H2O + maleamate => ammonium + maleate
   catalysed by: NicF; VppG
5. maleate <=> fumarate
   catalysed by: NicE; MaiA; VppH; MaiA (inhibited by bromoacetate, deoxycholate)
